Pathway: glycogen biosynthesis
Organism: Histophilus somni (strain 129Pt) (Haemophilus somnus)

Class: Glycan biosynthesis

Member: Glycogen synthase, gene glgA (HS_0886), UniProt Q0I3I0, EC 2.4.1.21
  [(1->4)-alpha-D-glucosyl](n) + ADP-alpha-D-glucose = [(1->4)-alpha-D-glucosyl](n+1) + ADP + H(+) [RHEA:18189]
  Function: Synthesizes alpha-1,4-glucan chains using ADP-glucose.
  Evidence for the pathway: by sequence model
Member: 1,4-alpha-glucan branching enzyme GlgB, gene glgB (HS_0889), UniProt Q0I3H7, EC 2.4.1.18
  Transfers a segment of a (1->4)-alpha-D-glucan chain to a primary hydroxy group in a similar glucan chain.
  Function: Catalyzes the formation of the alpha-1,6-glucosidic linkages in glycogen by scission of a 1,4-alpha-linked oligosaccharide from growing alpha-1,4-glucan chains and the subsequent attachment of the oligosaccharide to the alpha-1,6 position.
  Evidence for the pathway: by sequence model
Member: Glucose-1-phosphate adenylyltransferase, gene glgC (HS_0887), UniProt Q0I3H9, EC 2.7.7.27
  alpha-D-glucose 1-phosphate + ATP + H(+) = ADP-alpha-D-glucose + diphosphate [RHEA:12120]
  Evidence for the pathway: by sequence model
